MNXR120820: reaction in the MetaNetX namespace

Reaction: C36-phenolphthiodiolone A + H(+) + NADPH = C36-phenolphthiotriol A + NADP(+)
Mass and charge balanced.
EC numbers: 1.1.1.M11

The same reaction in each source database:
- MetaCyc RXN-17305: C36-phenolphthiotriol A + NADP+ <= C36-phenolphthiodiolone A + NADPH + H+
- ModelSEED rxn44369: NADP + (3R,4S,9R,11R)-29-(4-hydroxyphenyl)-4-methylnonacosane-3,9,11-triol = NADPH + H+ + (4S,9R,11R)-9,11-dihydroxy-29-(4-hydroxyphenyl)-4-methylnonacosan-3-one
